CueR regulon
Shewanella putrefaciens CN-32, RegPrecise 3

Biological process: Copper resistance
Effector: Copper ion, (Cu+)
Regulator family: MerR
Regulator locus tag: Sputcn32_1407
Regulog: CueR - Shewanellaceae
Regulator type: Transcription factor
Regulation mode: activator (repressor)
Size: 2 genes in 2 operons
Method: comparative genomics reconstruction; positions are relative to the first gene's start codon

Regulated operons:
Operon copA
  Site: ACTCTCCCGTGATGGGAGACT at -65 (score 6.5)
  copA (Sputcn32_1408): Copper-translocating P-type ATPase (EC 3.6.3.4)
Operon cueR
  Site: AGTCTCCCATCACGGGAGAGT at -86 (score 6.5)
  cueR (Sputcn32_1407): Copper-responsive transcriptional regulator, MerR family
